TXNDC9 (thioredoxin domain containing 9)
Signalling relations curated in SPIKE. Organism: Homo sapiens.

- Interacts with: IMMT (IP) [PMID 16169070, 16713569]; CHD3 (IP) [PMID 16169070]; CEP126 (Y2H) [PMID 16169070]; SETDB1 (IP) [PMID 16169070]; PTN (IP) [PMID 16169070, 16713569]; CSTF2 (IP) [PMID 16713569]; PIK3R4 (Y2H) [PMID 16169070]; GIT1 (IP) [PMID 16169070]; FEZ1 (IP) [PMID 16169070]; ELP1 (IP) [PMID 16169070]